MNXR122164: 1-piperideine-2-carboxylate/1-pyrroline-2-carboxylate reductase [NAD(P)H]

Reaction: NAD(P) (MNXM137) + L-pipecolate (MNXM684) = NAD(P)H (MNXM162231) + Delta(1)-piperideine-2-carboxylate (MNXM911)
Not balanced or not checked.
Compounds:
- NAD(P) (MNXM137; metacycM:NAD-P-OR-NOP), C21H25N7O14P2*, charge -1, SMILES [*]O[C@@H]1[C@H](O)[C@@H](COP(=O)([O-])OP(=O)([O-])OC[C@H]2O[C@@H]([N+]3=CC=CC(C(N)=O)=C3)[C@H](O)[C@@H]2O)O[C@H]1N1C=NC2=C(N)N=CN=C21
- L-pipecolate (MNXM684; chebi:61185), C6H11NO2, charge 0, SMILES O=C([O-])[C@@H]1CCCC[NH2+]1
- NAD(P)H (MNXM162231; metacycM:NADH-P-OR-NOP), C21H26N7O14P2*, charge -2, SMILES [*]O[C@@H]1[C@H](O)[C@@H](COP(=O)([O-])OP(=O)([O-])OC[C@H]2O[C@@H](N3C=CCC(C(N)=O)=C3)[C@H](O)[C@@H]2O)O[C@H]1N1C=NC2=C1N=CN=C2N
- Delta(1)-piperideine-2-carboxylate (MNXM911; chebi:77631), C6H9NO2, charge 0, SMILES O=C([O-])C1=[NH+]CCCC1
EC numbers: 1.5.1.1 (1-piperideine-2-carboxylate/1-pyrroline-2-carboxylate reductase [NAD(P)H])

The same reaction in each source database:
- MetaCyc RXN-8166: L-pipecolate + NAD(P)+ <= 1-piperideine-2-carboxylate + NAD(P)H + 2 H+
- ModelSEED rxn44946: L-Pipecolate + NAD-P-OR-NOP = H+ + delta1-Piperideine-2-carboxylate + NADH-P-OR-NOP
